aspartate---tRNA ligase (EC 6.1.1.12): catalytic mechanism

Catalyzes the attachment of aspartmate to tRNA(Asp) in a two-step reaction: aspartate is first activated by ATP to form Asp-AMP and then transferred to the acceptor end of tRNA(Asp). Is specific for tRNA(Asp) since it aspartylates tRNA(Asn) 3 orders of magnitude less efficiently than tRNA(Asp). Aspartyl tRNA synthetase is an alpha2 dimer that belongs to class IIb. Structural analysis combined with mutagenesis and enzymology data on the yeast enzyme point to a tRNA binding process that starts by a recognition event between the tRNA anticodon loop and the synthetase anticodon binding module.
Reference protein: Aspartate--tRNA ligase, cytoplasmic, DPS1 (P04802) of Saccharomyces cerevisiae (strain ATCC 204508 / S288c) (Baker's yeast)
Reaction: L-aspartate(1-) (CHEBI:29991) + ATP(4-) (CHEBI:30616) + AMP 3'-end(1-) residue (CHEBI:78442) => diphosphate(3-) (CHEBI:33019) + 3'-(L-aspartate)adenylyl(1-) group (CHEBI:78516) + adenosine 5'-monophosphate(2-) (CHEBI:456215)

Catalytic residues:
- Arg325 (Arg325 in PDB 1asy chain A, CATH 3.30.930.10): electrostatic stabiliser
- Arg531 (Arg531 in PDB 1asy chain A, CATH 3.30.930.10): electrostatic stabiliser, steric role
- Arg333 (Arg333 in PDB 1asy chain A, CATH 3.30.930.10): electrostatic stabiliser, steric role
- Glu327 (Glu327 in PDB 1asy chain A, CATH 3.30.930.10): electrostatic stabiliser, metal ligand
- Glu478 (Glu478 in PDB 1asy chain A, CATH 3.30.930.10): electrostatic stabiliser, metal ligand
- Ser481 (Ser481 in PDB 1asy chain A, CATH 3.30.930.10): electrostatic stabiliser, metal ligand
- His334 (His334 in PDB 1asy chain A, CATH 3.30.930.10): electrostatic stabiliser, steric role

Mechanism proposal 1 (rating 3 of 3): AspRS performs two sequential reactions. The first reaction is the formation of aspartyladenylate from the free amino acid and ATP, releasing pyrophosphate. The second reaction is the displacement of the adenylate moiety by the 3’-OH of the terminal adenosine of the tRNAAsp acceptor arm, yielding the covalently linked Asp-tRNAAsp. The first reaction occurs through an in-line mechanism with the inversion of configuration at the alpha-phosphorus (the reactive oxygen of the carboxylate group of aspartic acid is located at 2.4 Angstroms from the alpha-phosphate of ATP). This step proceeds via a trigonal bipyramidal pentacovalent intermediate, with the entering and leaving groups occupying apical positions. Stabilization of this reaction intermediate requires a decrease in the negative charge of the alpha-phosphate. The positive charges carried by the guanidium groups of Arg333, Arg325 and Arg531, the imidazole ring of His334 and the magnesium ions altogether participate in the delocalization of the negative charges of the triphosphate moiety of ATP. The binding of one substrate (ATP-Mg2+ or Asp) orients the side chains of the strictly conserved Arg325 and Ser481 such that their side chains are in positions favouring their interaction with the second substrate. This results in a positive coupling which partly compensates for the electrostatic repulsion between the negative charges of the attacking carboxylate group and the receiving alpha-phosphoryl, thereby preparing the catalytic step and stabilising the transition states.
Step 1. 
References: Crystal structure of aspartyl-tRNA synthetase from Pyrococcus kodakaraensis KOD: archaeon specificity and catalytic mechanism of adenylate formation (PMID:9724658); The free yeast aspartyl-tRNA synthetase differs from the tRNAAsp-complexed enzyme by structural changes in the catalytic site, hinge region, and anticodon-binding domain (PMID:10873455); Class II aminoacyl transfer RNA synthetases: crystal structure of yeast aspartyl-tRNA synthetase complexed with tRNA(Asp) (PMID:2047877); The structure of an AspRS–tRNAAsp complex reveals a tRNA-dependent control mechanism (PMID:11566892); Probing electrostatic interactions and ligand binding in aspartyl-tRNA synthetase through site-directed mutagenesis and computer simulations (PMID:18076053); Molecular Dynamics Simulations Show That Bound Mg2+ Contributes to Amino Acid and Aminoacyl Adenylate Binding Specificity in Aspartyl-tRNA Synthetase through Long Range Electrostatic Interactions (PMID:16774919); Ammonium Scanning in an Enzyme Active Site: THE CHIRAL SPECIFICITY OF ASPARTYL-tRNA SYNTHETASE (PMID:17690095); Mechanism of the activation step of the aminoacylation reaction: a significant difference between class I and class II synthetases (PMID:22731388)
